Pathway figure: Salt stress on hormone signal transduction induced by Spd (S0
Paper: Integrated transcriptomic and metabolomic analyses elucidate the effects of exogenous spermidine priming on seed germination and seedlings growth of Elymus sibiricus under salt stress. Yancui Zhao, et al. BMC Plant Biol. 2026;26(NA). PMC13020192, F7
Text mining of the figure suggests these Homo sapiens genes: BIN2, EBF2, EBF1

Caption: Effects of salt stress on hormone signal transduction induced by Spd (S0.50). DEGs representation within the plant hormone signal transduction pathway. (A) Auxin, (B) Cytokinine, (C) Brassinosteroid, (D) Gibberellin, (E) Abscisic acid, (F) Ethylene. The different colors in the figure represent log2FoldChange, red indicates up-regulated genes (log₂FC > 0), blue indicates down-regulated genes (log₂FC < 0), white/light gray indicates no significant expression change, with P values < 0.01 indicating significant expression differences
